A KEGG ortholog group

## Pathways
* Necroptosis (map04217)
* NOD-like receptor signaling pathway (map04621)
* Shigellosis (map05131)

## Diseases
* Autoinflammation with episodic fever and immune dysregulation (H02826)

## Functional classification
* KEGG Orthology (KO) > Brite Hierarchies > Protein families: genetic information processing > Ubiquitin system
* Ubiquitin system > Ubiquitin ligases (E3) > Multi subunit type E3 > LUBAC complex

The ortholog described above: shank-associated RH domain-interacting protein
KEGG ortholog K20894
Symbol: SHARPIN

## Genes in model organisms
* Homo sapiens (human): SHARPIN
* Mus musculus (house mouse): Sharpin
* Rattus norvegicus (rat): Sharpin
* Danio rerio (zebrafish): sharpin

## References
* Jung J et al. Newly identified tumor-associated role of human Sharpin. Mol Cell Biochem 340:161-7 (2010) PMID:20179993
